Pathway figure: Genetic and Genomic Pathways of Melanoma Development, Invasion and Metastasis
Paper: Genetic and Genomic Pathways of Melanoma Development, Invasion and Metastasis. Jyoti Motwani, et al. Genes (Basel). 2021 Oct;12(10):1543. PMC8535311, F2
Automatic matches of the figure's words to Homo sapiens gene names (unchecked): CTNNB1, GSK3B, APC, CCND1, ZEB1, CDH1

Caption: The canonical Wnt signalling pathway. Wnt binding causes inhibition of the GSK3-CK1α-APC-Axin complex through dishevelled protein (DVL). DVL gets activated by phosphorylation through PAR-1. As a result of the inhibition activity, free β-catenin accumulates in the cytoplasm and then translocates to the nucleus to mediate the transcriptional activation of oncogenic target genes such as cyclin D1, C-MYC and ZEB1. In absence of Wnt ligands, β-catenin is bound to E-cadherin as a part of adherens junction complex. The β-catenin destruction complex composed of Axin, GSK3, CK1α and APC causes phosphorylation of β-catenin through GSK3 and CK1α leading to proteasomal degradation of β-catenin.
